Gm2990 mouse PMID:38433925
Organism: Mus musculus
Type: Gene Ontology causal activity model

Activities:
1. activity of Litchi [mutant phenotype: PMID 38433925]
   is causally upstream of or within step 2 (axonogenesis) [mutant phenotype: PMID 38433925]

2. axonogenesis
   occurs in: spinal cord motor neuron [PMID 38433925]

3. activity of Litchi [mutant phenotype: PMID 38433925]
   is causally upstream of or within step 4 (neuronal action potential) [mutant phenotype: PMID 38433925]

4. neuronal action potential
   occurs in: spinal cord motor neuron [PMID 38433925]

5. activity of Litchi [mutant phenotype: PMID 38433925]
   is causally upstream of or within gene expression [mutant phenotype: PMID 38433925]

6. activity of Litchi [mutant phenotype: PMID 38433925]
   is causally upstream of or within motor behavior [mutant phenotype: PMID 38433925]

7. activity of Litchi [mutant phenotype: PMID 38433925]
   is causally upstream of or within muscle tissue development [mutant phenotype: PMID 38433925]

Gene products: Litchi